Functional overview of the embryonic complement system
Complement in Human Pre-implantation Embryos: Attack and Defense. Martin P. Reichhardt, et al. Front Immunol. 2019;10:2234. PMC6759579, Figure 5

Functional overview of the embryonic complement system. Indicated are the canonical functional roles of membrane-expressed complement regulators (squares), soluble complement components (circles), and their cleaved activated membrane-deposited forms (demi-circles). Finally, embryonically expressed complement receptors are shown (pentagons). All molecules depicted were found to be expressed or bound by the embryos in this study (exceptions: C4, mannose binding lectin (MBL), ficolins (FCNs), and some MAC-components). The classical and the lectin pathways are initiated by target-binding of pattern recognition molecules such as C1q, or MBL and FCNs, respectively. Utilizing their associated proteases C1r/s or MASPs, they activate C4 and C2, which subsequently activate C3. Alternative pathway activation of C3 occurs when factor D cleaves C3-associated factor B, which generates a novel C3-cleaving enzyme; C3bBb. Cleavage of C3 by either pathway leads to generation of soluble C3a and surface-deposited C3b, which amplifies alternative pathway C3 activation, and subsequently activates C5 to C5a and C5b. Finally, C5b initiates the assembly of the pore-forming MAC (, ). To avoid excessive immunological targeting of self, human cells express or recruit inhibitors of complement activation. Membrane regulators may function; () by disrupting the enzymes cleaving C3 and C5 (CR1, CD55), () as co-factors for factor I-mediated degradation of C3b and C4b (CR1, CD46), or () by inhibiting MAC-formation directly (CD59). Soluble regulators such as factor H and C4bp inhibit activation by mechanisms 1 and 2, while clusterin work through mechanism 3. Inactivation of C3b, leads to generation of iC3b, C3dg, and finally C3d. While C3b and iC3b function as opsonins for increased phagocytosis by antigen presenting cells (through CR3 and CR4), C3d has important biological functions as an important internal adjuvant aiding antigen uptake by dendritic cells and inducing efficient antibody responses in B cells (through CR2) (, , ). While CR2, CR3 and CR4 expression is mainly described on immune cells, our study found embryonic expression of these receptors, along with the signaling receptors for C1q; calreticulin (CALR) and C1qbp.

Candidate Homo sapiens genes, from OCR of the figure and alias matching: C3, CLU, C2, CD55, CD59, C4B, C1S, C1R, FH, CD46, CR1, C1QBP, CALR, CR2
